SREBF1 (sterol regulatory element binding transcription factor 1)
Homo sapiens, CollecTRI2

Regulator class: DNA-binding transcription factor
Content: signed links from curated resources and from text mining of abstracts (ExTRI2); counts in brackets are statements of an increase or a decrease

Activated targets (200):
- ELOVL6: ExTRI2, TFactS, SIGNOR, GEREDB, NTNU Curated (12 up, 0 down); PMID 18226595, 27524233, 24755648, 34981667, 33743322, 21701577, 22266797, 24842676 and 5 more
- CDH2: ExTRI2; PMID 32765792
- SLC27A2: GEREDB; PMID 20595619
- DHCR7: ExTRI2, TFactS; PMID 11279217
- SYTL4: NTNU Curated; PMID 19082571
- PFKFB1: ExTRI2, NTNU Curated (2 up, 0 down); PMID 16614080
- MAP1LC3B: ExTRI2; PMID 37436895
- LIPE: ExTRI2, GEREDB (2 up, 0 down); PMID 16234270, 27132806, 9060404
- GK: NTNU Curated; PMID 16380121
- ATG4A: ExTRI2; PMID 37436895
- GLUL: ExTRI2 (3 up, 0 down); PMID 34575972
- CXCL10: ExTRI2; PMID 36158924
- PPARGC1B: ExTRI2; PMID 17172644
- VDAC1: ExTRI2; PMID 30522557
- ACACA: ExTRI2, TFactS, SIGNOR, NTNU Curated, DoRothEA_A (26 up, 2 down); PMID 12871210, 11994399, 20139635, 11907029, 22279139, 23300015, 35998542, 24040277 and 48 more
- KRT80: ExTRI2; PMID 31073170
- GSK3B: ExTRI2; PMID 32765792
- MIR613: ExTRI2, NTNU Curated (3 up, 0 down); PMID 21310851
- PTEN: GEREDB, NTNU Curated; PMID 18065496
- ATG9B: ExTRI2; PMID 37436895
- GAP43: ExTRI2; PMID 12788519
- ADIPOQ: ExTRI2, NTNU Curated (11 up, 0 down); PMID 15037635, 18669923, 19932681, 17160088, 25448847, 23285067, 17651982, 18796641 and 3 more
- SCD: ExTRI2, TRRUST, TFactS, NTNU Curated, DoRothEA_A (38 up, 4 down); PMID 11414710, 16943421, 23019225, 23221600, 16368743, 18481202, 22279139, 10400691 and 43 more
- MMP9: ExTRI2; PMID 32765792
- NTF3: ExTRI2; PMID 11724788
- DNASE2: ExTRI2; PMID 30708053
- HMGCS1: ExTRI2, TFactS, DoRothEA_A (3 up, 1 down); PMID 9651391, 36158924, 9329978
- PFKL: ExTRI2; PMID 35720503
- ULK1: ExTRI2; PMID 34233158
- GPAM: ExTRI2, TFactS, NTNU Curated (8 up, 0 down); PMID 9054427, 20200319, 19053045, 28768177, 17449569, 30813330, 32933750, 11546763 and 6 more
- ACSL3 (acyl-CoA synthetase long chain family member 3): ExTRI2; PMID 35414781
- GCK: ExTRI2, TFactS, NTNU Curated (17 up, 0 down); PMID 15123649, 17686483, 11855808, 19366697, 10535992, 16380121, 16834571, 10947952 and 4 more
- MIR26B: ExTRI2; PMID 28527797
- CD36 (CD36 molecule (CD36 blood group)): GEREDB; PMID 20595619
- ZBTB7A: ExTRI2; PMID 31998789
- SYTL2: ExTRI2; PMID 36473908
- INS: ExTRI2, NTNU Curated (3 up, 0 down); PMID 16055439, 21540177, 12172079
- GLYAT: TFactS
- CHRDL1: ExTRI2 (2 up, 0 down); PMID 37761873
- ABCA3: ExTRI2, TFactS, NTNU Curated, Pavlidis2021 (4 up, 0 down); PMID 17890326
- ACSL5: ExTRI2, GEREDB; PMID 16198472
- BGLAP: NTNU Curated; PMID 9121491, 9138075
- THRSP: ExTRI2, TRRUST, TFactS (15 up, 2 down); PMID 22672904, 11448969, 10551830, 23348573, 16300755, 14985368, 10207099, 18027074 and 6 more
- MTTP: ExTRI2, TFactS, SIGNOR (3 up, 1 down); PMID 10455139, 11111091, 17854051, 15795421
- CCL2: ExTRI2 (4 up, 1 down); PMID 22152380, 37390648
- ANKRD2: ExTRI2; PMID 23824195
- SNAI1: ExTRI2 (2 up, 0 down); PMID 29556313, 32765792, 36253445
- FADS2 (fatty acid desaturase 2): ExTRI2, NTNU Curated (7 up, 0 down); PMID 11792729, 12147235, 36694375, 30954631, 12538078, 12470654, 12440976, 25339766
- KIF5A: ExTRI2; PMID 38028604
- HAMP: ExTRI2 (4 up, 0 down); PMID 31270208
- APP: ExTRI2; PMID 30569418
- CEBPB: ExTRI2, NTNU Curated (3 up, 0 down); PMID 12048207, 23257266
- MMP7: ExTRI2 (3 up, 0 down); PMID 31299935
- SCD5: ExTRI2, TRRUST, NTNU Curated, DoRothEA_A (6 up, 0 down); PMID 22510410, 9705348, 10400691, 11724788
- TPO: ExTRI2; PMID 24625548
- NR1H3: ExTRI2 (2 up, 2 down); PMID 19378344, 21310851, 20560786
- FADS1: ExTRI2, TFactS, GEREDB (6 up, 0 down); PMID 11792729, 17655842, 30954631, 27932482, 28367511
- PTTG1: ExTRI2; PMID 28827316
- CD5L: ExTRI2, NTNU Curated (3 up, 0 down); PMID 22493063
- SCARB1 (scavenger receptor class B member 1): ExTRI2, NTNU Curated (6 up, 1 down); PMID 12470667, 15486308, 10579331, 12021179, 18513727, 35011564, 38113052
- HSD17B13: ExTRI2 (3 up, 0 down); PMID 28270440
- ABCA1: ExTRI2 (3 up, 1 down); PMID 18029360, 35011564, 19242521, 24595513
- ZEB1 (zinc finger E-box binding homeobox 1): ExTRI2; PMID 31861383
- EIF2AK3: ExTRI2; PMID 31736227
- CLU: ExTRI2 (2 up, 0 down); PMID 21549685, 26282207
- ELOVL3: ExTRI2, GEREDB, NTNU Curated (3 up, 0 down); PMID 17003504, 15855229
- SLC2A4: ExTRI2, TFactS, GEREDB, NTNU Curated, DoRothEA_A (12 up, 2 down); PMID 16787385, 22735681, 29693142, 25486510, 31077719, 24099771, 21945192
- NOX5: ExTRI2 (2 up, 0 down); PMID 22064655
- HDLBP: TFactS; PMID 11145566, 1202117
- UCP2: ExTRI2, NTNU Curated (7 up, 0 down); PMID 12205102, 15677507, 16153721, 19082571, 34417575, 14690455, 18458149
- RHOA: ExTRI2; PMID 28843826
- BACE1: ExTRI2 (3 up, 0 down); PMID 30569418
- PTGDS: ExTRI2, NTNU Curated (5 up, 0 down); PMID 17439953
- GOT2: GEREDB; PMID 20595619
- VEGFC: ExTRI2 (2 up, 0 down); PMID 32765792, 34790132
- P2RX7 (purinergic receptor P2X 7): ExTRI2; PMID 34934450
- PKM: SIGNOR (4 up, 0 down); PMID 16308421, 20577053
- ME1: ExTRI2, TFactS (2 up, 0 down); PMID 12177166, 36840630, 17655900
- PCYT1A: ExTRI2, TFactS (2 up, 0 down); PMID 11483628
- SCAP: ExTRI2; PMID 10570913, 20416812, 8089858
- SOCS1: ExTRI2 (2 up, 0 down); PMID 22861055
- PCSK9: ExTRI2, TRRUST, SIGNOR, NTNU Curated (13 up, 3 down); PMID 17921436, 16407292, 25042549, 26015437, 30386595, 29397939, 28179493, 29495284 and 2 more
- ACLY: ExTRI2, TRRUST, TFactS, SIGNOR, NTNU Curated, DoRothEA_A (12 up, 1 down); PMID 10777536, 11994399, 10801800, 34311471, 36251722, 35227773, 11546755, 19699314 and 5 more
- SLC27A5: GEREDB; PMID 20595619
- SFRP2: ExTRI2 (4 up, 0 down); PMID 25971371
- CYP51A1: ExTRI2, NTNU Curated (4 up, 1 down); PMID 12145339, 16123160, 10551787, 10876162, 12111004
- MAFB: ExTRI2; PMID 25574839
- INSIG1 (insulin induced gene 1): ExTRI2, TFactS, GEREDB, DoRothEA_A (3 up, 0 down); PMID 15073165, 31202527
- PNPLA3: ExTRI2, GEREDB, NTNU Curated (19 up, 0 down); PMID 20385813, 21547936, 25655569, 21145868, 35624499, 24152445, 36937355, 35429444
- DGAT2: ExTRI2, NTNU Curated (4 up, 0 down); PMID 23300015, 36096355, 35334934, 38006926
- SQLE: ExTRI2, TFactS, DoRothEA_A (2 up, 0 down); PMID 12083769, 17027328, 17331334
- APOA2: ExTRI2, NTNU Curated (12 up, 0 down); PMID 10364076, 11229886, 30500605
- CCND1: ExTRI2 (5 up, 1 down); PMID 36091143, 32765792, 32678475
- NAMPT: ExTRI2 (2 up, 0 down); PMID 28435063
- SREBF1: TFactS, NTNU Curated (5 up, 0 down); PMID 16831124, 22511764, 15330762, 19716432, 10918064, 18420801, 18838394
- SLC25A1: TFactS, GEREDB (2 up, 0 down); PMID 18795892, 17350599
- PGD: ExTRI2, GEREDB; PMID 15896329, 34382934
- NLRP3: ExTRI2; PMID 28083517
- SLC2A2: ExTRI2, NTNU Curated (8 up, 0 down); PMID 15919789, 16644917, 30597186, 25956617, 25076362
- STAR: ExTRI2, TFactS, NTNU Curated (8 up, 0 down); PMID 11861536, 11145563, 11250933, 12604627
- FN1: ExTRI2 (3 up, 0 down); PMID 25398788, 19048273, 16046411
- LPIN1: ExTRI2, TRRUST, GEREDB, NTNU Curated (8 up, 2 down); PMID 19553673, 21953514, 22969728, 30680004, 27095772, 25595739, 38006926, 32080341
- NFIL3: ExTRI2; PMID 27252523
- HDAC8: ExTRI2; PMID 26383163
- LGALS3: ExTRI2 (2 up, 0 down); PMID 35694209
- FDFT1: ExTRI2, TRRUST, TFactS, NTNU Curated, DoRothEA_A (5 up, 1 down); PMID 11008488, 11111077, 9575211, 9748295, 18413311, 9329978, 15220339
- SSTR1: ExTRI2, GEREDB (2 up, 0 down); PMID 15561928
- CDKN1A: ExTRI2, TFactS (9 up, 0 down); PMID 16199872, 14985341, 24077277, 24704425
- FADS3 (fatty acid desaturase 3): ExTRI2; PMID 15460168
- PRSS8 (serine protease 8): ExTRI2; PMID 16541421
- CYP2E1: ExTRI2 (3 up, 0 down); PMID 37723650, 24735595, 29431616
- TSLP (thymic stromal lymphopoietin): ExTRI2 (2 up, 0 down); PMID 37209865
- MMP1: ExTRI2; PMID 32678475
- CTNNB1: ExTRI2; PMID 32765792
- MAFA: ExTRI2; PMID 16772326
- CH25H: ExTRI2; PMID 35659922
- TGFBR2: ExTRI2; PMID 32694752
- RETN (resistin): ExTRI2, TFactS, NTNU Curated (6 up, 0 down); PMID 12730330, 15489540, 16076545
- MSTN: ExTRI2; PMID 24451368, 18334608
- LEP (leptin): ExTRI2, NTNU Curated (5 up, 0 down); PMID 9421459, 36545693, 24477821, 17047651, 21619898
- ARC (activity regulated cytoskeleton associated protein): ExTRI2; PMID 26873854
- PKLR: ExTRI2, TFactS, GEREDB (3 up, 0 down); PMID 12177166, 14985368, 17299084, 16891625
- IDH1 (isocitrate dehydrogenase (NADP(+)) 1): ExTRI2, SIGNOR, NTNU Curated (7 up, 1 down); PMID 12923220, 23011765, 34737211
- GPD1: ExTRI2; PMID 35056315
- VIM: ExTRI2 (2 up, 0 down); PMID 32765792, 31861383
- AR: ExTRI2, TRRUST, GEREDB (6 up, 5 down); PMID 20071336, 18245227, 22064655, 24493696, 23951060
- PANK2: ExTRI2; PMID 9092581
- FABP6: ExTRI2, TRRUST, GEREDB, NTNU Curated (2 up, 0 down); PMID 11684682, 14572640, 12479580, 14770367
- PPP1R3C: ExTRI2; PMID 24722244
- CRY1: ExTRI2; PMID 27412556
- CYP8B1: TFactS, GEREDB (2 up, 0 down); PMID 15249218
- FAS: ExTRI2, TRRUST, NTNU Curated (14 up, 1 down); PMID 18420801, 12531699, 20173757, 9300785, 10585876, 16891625, 16162944, 9421459 and 16 more
- ACSL1: TFactS; PMID 11739104
- AATF: ExTRI2; PMID 30394550
- HKDC1: ExTRI2 (5 up, 0 down); PMID 31058090, 36518326
- LAMTOR5: ExTRI2; PMID 26980761
- ABCG1: ExTRI2 (3 up, 0 down); PMID 17141191, 35011564
- SV2A (synaptic vesicle glycoprotein 2A): ExTRI2, TFactS (2 up, 0 down); PMID 17452746
- TRIB3: ExTRI2, GEREDB, NTNU Curated (3 up, 0 down); PMID 20461355
- TGFB1: ExTRI2, GEREDB, NTNU Curated (15 up, 1 down); PMID 19048273, 11875060, 22031849, 32256356, 25398788, 21733321, 32678475, 32976774 and 5 more
- LPL: ExTRI2, GEREDB, NTNU Curated (10 up, 0 down); PMID 9788252, 11090277, 18974273, 12172079, 37282568, 27867269, 21619898, 22430974
- CYP24A1: ExTRI2 (4 up, 0 down); PMID 29653103
- KCTD17: ExTRI2 (2 up, 0 down); PMID 36402191
- NR0B2: ExTRI2, TRRUST, TFactS, NTNU Curated, DoRothEA_A (9 up, 0 down); PMID 15123650
- TNF: ExTRI2; PMID 30348828
- IL6: ExTRI2; PMID 37390648
- ABCD2: ExTRI2, GEREDB (7 up, 0 down); PMID 18834645, 16249184
- FDPS: ExTRI2, TRRUST, TFactS, NTNU Curated, DoRothEA_A (4 up, 1 down); PMID 8798690, 9651391, 9329978, 24369118, 17313375
- NPC2: ExTRI2 (2 up, 0 down); PMID 37436895, 37927089
- IL1B: ExTRI2; PMID 28041958
- DGKQ (diacylglycerol kinase theta): ExTRI2, GOA, NTNU Curated (7 up, 0 down); PMID 23610160
- PPP3CA: ExTRI2 (2 up, 0 down); PMID 34821220
- PPARGC1A: ExTRI2, GEREDB, NTNU Curated (10 up, 0 down); PMID 19962449, 30373107, 32115557, 28256090, 29269047, 32664386
- APOA4: ExTRI2; PMID 24030551
- ACACB: ExTRI2, TRRUST, NTNU Curated, DoRothEA_A (4 up, 0 down); PMID 12764144, 35998542, 17449569, 20799892
- BCL2 (BCL2 apoptosis regulator): ExTRI2; PMID 14690455, 33471067
- PLIN2: ExTRI2; PMID 25180873
- CIDEC (cell death inducing DFFA like effector c): ExTRI2 (3 up, 0 down); PMID 29486327, 31117231, 35678936
- GNAI2: GEREDB; PMID 12114319
- TAGLN2: ExTRI2; PMID 28521289
- CD44: ExTRI2; PMID 32765792
- MIR29A (microRNA 29a): ExTRI2; PMID 28664184
- PRPF19: ExTRI2; PMID 36723974
- GSDMD: ExTRI2; PMID 34979900
- SLC5A5: ExTRI2; PMID 27614840
- PTGS2: ExTRI2, TFactS, NTNU Curated (2 up, 0 down); PMID 15716578, 25199460
- SIRT1 (sirtuin 1): ExTRI2; PMID 27151035, 24924687
- CCN2: ExTRI2 (2 up, 0 down); PMID 34821220
- HNRNPK: GOA; PMID 31501273
- BCKDK: ExTRI2; PMID 35797133
- PIK3R3: ExTRI2, TFactS, DoRothEA_A (2 up, 0 down); PMID 17452746, 29723221
- ACAT2: TFactS; PMID 12145168
- ELOVL5: ExTRI2, TFactS, GEREDB, NTNU Curated (7 up, 0 down); PMID 19136075, 30954631, 26321664, 26828581, 21193059
- ACSS2: ExTRI2, TFactS (2 up, 0 down); PMID 11435428, 28407230, 11739104, 38152126
- PLA2G6: ExTRI2 (2 up, 0 down); PMID 20032468, 25004092
- DBI: ExTRI2, NTNU Curated (3 up, 0 down); PMID 15611101, 16411019, 16055366, 9685328
- STARD4: ExTRI2 (3 up, 0 down); PMID 37090107, 15760897
- PCYT2: TFactS, DoRothEA_A (2 up, 0 down); PMID 11483628
- G6PD: ExTRI2, TFactS, GEREDB (2 up, 0 down); PMID 12177166, 19062325, 18544973
- LDLR: ExTRI2, TRRUST, TFactS, NTNU Curated, DoRothEA_A (27 up, 3 down); PMID 22153697, 12180145, 9651391, 8402897, 16153721, 14998783, 7597088, 8636148 and 31 more
- CETP (cholesteryl ester transfer protein): ExTRI2, HTRI, TRRUST, TFactS, GEREDB, NTNU Curated, DoRothEA_A (6 up, 0 down); PMID 10393213, 9712863, 9706227
- FASN: ExTRI2, TRRUST, TFactS, SIGNOR, GEREDB, NTNU Curated, DoRothEA_A (171 up, 16 down); PMID 10520861, 11790787, 17449569, 12177166, 16308421, 20373869, 18682402, 19244231 and 248 more
- ANGPTL8: ExTRI2 (3 up, 0 down); PMID 26254015
- CYP17A1 (cytochrome P450 family 17 subfamily A member 1): ExTRI2, GOA, NTNU Curated (4 up, 0 down); PMID 23610160, 16306078, 19007851
- PPARG: ExTRI2, TRRUST, GEREDB, NTNU Curated (18 up, 0 down); PMID 10409739, 18065496, 18620774, 12488352, 19470430, 19811452, 32068120, 19125203 and 13 more
- KCNJ3: ExTRI2 (2 up, 0 down); PMID 19423844, 30978208, 18060044
- COL6A1: ExTRI2, GEREDB, NTNU Curated (2 up, 2 down); PMID 14697233, 23221806
- CYP4F12 (cytochrome P450 family 4 subfamily F member 12): ExTRI2; PMID 26845356
- PAX4: ExTRI2; PMID 30352876
- NPC1: ExTRI2, TFactS, NTNU Curated, DoRothEA_A (5 up, 0 down); PMID 18272928, 37445796
- CIDEA: ExTRI2, TFactS, GEREDB, NTNU Curated (9 up, 1 down); PMID 20575761, 20542418, 29352167, 22278400, 19749180, 37703946, 31117231
- CYP27B1: ExTRI2; PMID 29653103
- HMGCR: ExTRI2, TFactS, NTNU Curated, DoRothEA_A (16 up, 1 down); PMID 9651391, 18413311, 36158924, 24924687, 34173812, 19095962, 34081950, 19608976 and 15 more
- FABP5: ExTRI2; PMID 36158924
- ATXN3: ExTRI2; PMID 37689718
- CYP4F2: ExTRI2, TFactS (2 up, 0 down); PMID 17142457
- ABCC9: ExTRI2; PMID 33356020
- HMOX1: ExTRI2, TRRUST, TFactS, NTNU Curated, DoRothEA_A (3 up, 0 down); PMID 17452746
- TP53: ExTRI2; PMID 28483521
- HHIP: ExTRI2; PMID 22969152

Repressed targets (77):
- ACADM (acyl-CoA dehydrogenase medium chain): ExTRI2; PMID 33975883, 17299084
- ACE2 (angiotensin converting enzyme 2): ExTRI2; PMID 33071815
- ADH1C (alcohol dehydrogenase 1C (class I), gamma polypeptide): ExTRI2, NTNU Curated (2 up, 2 down); PMID 15123720, 16452480
- AKT1 (AKT serine/threonine kinase 1): ExTRI2 (1 up, 2 down); PMID 36176395, 27035653, 33109277
- APOA5 (apolipoprotein A5): ExTRI2, TRRUST, GEREDB, NTNU Curated (0 up, 9 down); PMID 15317819, 16448983
- BCAT2 (branched chain amino acid transaminase 2): ExTRI2 (1 up, 1 down); PMID 28099419, 33097833
- BCL2L1 (BCL2 like 1): TRRUST; PMID 16091421
- BHLHE40 (basic helix-loop-helix family member e40): ExTRI2; PMID 20028734
- BHLHE41 (basic helix-loop-helix family member e41): ExTRI2; PMID 20028734
- C1QTNF9 (C1q and TNF related 9): ExTRI2; PMID 26419929
- CASP7 (caspase 7): ExTRI2, HTRI (1 up, 5 down); PMID 19323650, 31601152, 31933924
- CAV1 (caveolin 1): ExTRI2, TRRUST, NTNU Curated (3 up, 7 down); PMID 19808659, 10684646, 22474125, 23592983, 25402258, 21036148, 18430363
- CCNE1 (cyclin E1): ExTRI2; PMID 32678475
- CDH1 (cadherin 1): ExTRI2 (0 up, 3 down); PMID 29988076, 32765792, 32509166
- CDK1 (cyclin dependent kinase 1): ExTRI2; PMID 37633475
- CIC (capicua transcriptional repressor): ExTRI2, TRRUST, NTNU Curated (1 up, 1 down); PMID 17350599, 18795892, 21820077
- CLEC3B (C-type lectin domain family 3 member B): ExTRI2; PMID 34371822
- CMKLR1 (chemerin chemokine-like receptor 1): ExTRI2; PMID 33887347
- CTH (cystathionine gamma-lyase): ExTRI2 (1 up, 1 down); PMID 34233158, 34455909
- CYP7A1 (cytochrome P450 family 7 subfamily A member 1): ExTRI2, NTNU Curated (0 up, 9 down); PMID 15123650, 16885156, 17636037
- DDAH1 (dimethylarginine dimethylaminohydrolase 1): ExTRI2; PMID 19915177
- DLK1 (delta like non-canonical Notch ligand 1): GEREDB; PMID 17549389
- ERBB4 (erb-b2 receptor tyrosine kinase 4): ExTRI2; PMID 32531902
- ESR1 (estrogen receptor 1): ExTRI2; PMID 17636037
- FABP4 (fatty acid binding protein 4): ExTRI2 (1 up, 1 down); PMID 36358315, 27867269, 30593890
- FGF21 (fibroblast growth factor 21): ExTRI2, NTNU Curated (3 up, 6 down); PMID 21664250, 22152380
- FOXO1 (forkhead box O1): ExTRI2; PMID 34539243, 27412556
- G6PC1 (glucose-6-phosphatase catalytic subunit 1): ExTRI2 (1 up, 2 down); PMID 14722127, 23716591, 14633850, 27412556
- GLP1R (glucagon like peptide 1 receptor): ExTRI2 (1 up, 2 down); PMID 24269940, 27035653, 20589757
- GPX4 (glutathione peroxidase 4): ExTRI2 (2 up, 1 down); PMID 33544270, 33813383
- HDC (histidine decarboxylase): ExTRI2, NTNU Curated (0 up, 7 down); PMID 16357063
- IFNG (interferon gamma): ExTRI2; PMID 31350177
- IGF1 (insulin like growth factor 1): ExTRI2; PMID 36158924
- IL17A (interleukin 17A): ExTRI2, CytReg, NTNU Curated (3 up, 4 down); PMID 21266776, 21266768
- INSIG2 (insulin induced gene 2): ExTRI2; PMID 33836827
- IRS1 (insulin receptor substrate 1): ExTRI2 (0 up, 6 down); PMID 24362725, 25917039
- IRS2 (insulin receptor substrate 2): ExTRI2, TRRUST, TFactS, NTNU Curated, DoRothEA_A (1 up, 9 down); PMID 15881188, 16091421, 17279346, 18458149, 29723221, 25524918, 17919187, 22848385
- KLF15 (KLF transcription factor 15): ExTRI2; PMID 37702262, 35694209
- KLK3 (kallikrein related peptidase 3): ExTRI2; PMID 18245227
- LHCGR (luteinizing hormone/choriogonadotropin receptor): ExTRI2; PMID 31150065
- LRP1 (LDL receptor related protein 1): ExTRI2, HTRI, TRRUST, TFactS, SIGNOR, NTNU Curated, DoRothEA_A (1 up, 13 down); PMID 20980003, 23312784, 25937287
- MAT2B (methionine adenosyltransferase 2 non-catalytic beta subunit): ExTRI2; PMID 32678475
- MEF2C (myocyte enhancer factor 2C): ExTRI2; PMID 23226416
- MFSD2A (MFSD2 lysolipid transporter A, lysophospholipid): ExTRI2; PMID 37762391
- MIR199B (microRNA 199b): ExTRI2; PMID 33485183
- MIR216A (microRNA 216a): ExTRI2 (1 up, 1 down); PMID 34455909, 34233158
- MTG1 (mitochondrial ribosome associated GTPase 1): ExTRI2; PMID 11443121
- MYOD1 (myogenic differentiation 1): ExTRI2; PMID 23226416
- MYOG (myogenin): ExTRI2; PMID 23226416
- NLRP1 (NLR family pyrin domain containing 1): ExTRI2 (1 up, 1 down); PMID 24606891, 28916051, 28916052, 21531336
- NR1H2 (nuclear receptor subfamily 1 group H member 2): ExTRI2; PMID 15146238
- NR1I2 (nuclear receptor subfamily 1 group I member 2): ExTRI2 (0 up, 2 down); PMID 18334917, 17636037
- NR1I3 (nuclear receptor subfamily 1 group I member 3): ExTRI2 (0 up, 2 down); PMID 18334917, 17636037
- OGT (O-linked N-acetylglucosamine (GlcNAc) transferase): ExTRI2; PMID 29059153
- PCK1 (phosphoenolpyruvate carboxykinase 1): ExTRI2, TRRUST, TFactS, GEREDB, NTNU Curated (5 up, 15 down); PMID 14744869, 14722127, 11443121, 17605314, 24398675, 23716591, 14633850, 27412556 and 3 more
- PDX1 (pancreatic and duodenal homeobox 1): ExTRI2, TRRUST, GEREDB, NTNU Curated (4 up, 12 down); PMID 16091421, 16644917, 21652712, 27035653, 20589757, 17919187, 16772326
- PLA2G3 (phospholipase A2 group III): ExTRI2; PMID 25904332
- PLTP (phospholipid transfer protein): ExTRI2 (2 up, 1 down); PMID 20037162, 21546605
- PNPLA2 (patatin like domain 2, triacylglycerol lipase): ExTRI2; PMID 27234712
- PPARA (peroxisome proliferator activated receptor alpha): ExTRI2 (0 up, 2 down); PMID 21540177, 34704008, 28339712, 11779144
- RPS14 (ribosomal protein S14): NTNU Curated (2 up, 1 down); PMID 11448969, 10551830
- RXRA (retinoid X receptor alpha): ExTRI2; PMID 11779144
- SERPINE1 (serpin family E member 1): ExTRI2, GEREDB, NTNU Curated (0 up, 4 down); PMID 16902162, 12048207, 16046411
- SHBG (sex hormone binding globulin): ExTRI2; PMID 36158924
- SIRT6 (sirtuin 6): ExTRI2; PMID 24012758
- SKP2 (S-phase kinase associated protein 2): ExTRI2; PMID 27071658
- SND1 (staphylococcal nuclease and tudor domain containing 1): ExTRI2, SIGNOR (0 up, 4 down); PMID 29296233
- SREBF2 (sterol regulatory element binding transcription factor 2): ExTRI2, GEREDB (1 up, 4 down); PMID 14702347, 11278785, 16282353, 9786926, 36176395, 29908368, 29807364, 11782483 and 2 more
- STAT5B (signal transducer and activator of transcription 5B): ExTRI2; PMID 25961345
- STX7 (syntaxin 7): ExTRI2; PMID 16772326
- TGFBR1 (transforming growth factor beta receptor 1): ExTRI2; PMID 27826032
- TIMP1 (TIMP metallopeptidase inhibitor 1): ExTRI2; PMID 32678475
- TWIST2 (twist family bHLH transcription factor 2): ExTRI2; PMID 31648561
- UCP3 (uncoupling protein 3): ExTRI2 (0 up, 3 down); PMID 26555260
- USF1 (upstream transcription factor 1): ExTRI2; PMID 14702347
- VEGFA (vascular endothelial growth factor A): ExTRI2, GEREDB, NTNU Curated (1 up, 5 down); PMID 16480961, 11875060, 16046411
- WNT10B (Wnt family member 10B): ExTRI2, GEREDB (0 up, 2 down); PMID 20041157

Targets with no sign in the literature, given a positive sign by the database's default rules (61):
- PNKP (polynucleotide kinase 3'-phosphatase): ExTRI2; PMID 32144382
- FDXR (ferredoxin reductase): ExTRI2; PMID 37445796
- APOE (apolipoprotein E): ExTRI2; PMID 25353341, 25593327
- CASP2 (caspase 2): ExTRI2; PMID 16387548
- NRF1 (nuclear respiratory factor 1): ExTRI2; PMID 38011090
- RBBP8 (RB binding protein 8, endonuclease): ExTRI2; PMID 24704425
- APOC3 (apolipoprotein C3): ExTRI2; PMID 19292868
- MT1B (metallothionein 1B): ExTRI2; PMID 26784701
- CPT2 (carnitine palmitoyltransferase 2): ExTRI2; PMID 30680004
- HSD17B12 (hydroxysteroid 17-beta dehydrogenase 12): ExTRI2; PMID 19533843
- LMNA (lamin A/C): ExTRI2; PMID 15843404
- MTOR (mechanistic target of rapamycin kinase): ExTRI2; PMID 29723221
- SAR1B (secretion associated Ras related GTPase 1B): ExTRI2; PMID 21836065
- FSD1L (fibronectin type III and SPRY domain containing 1 like): ExTRI2; PMID 19720801
- HMGA1 (high mobility group AT-hook 1): ExTRI2; PMID 18854425, 24352018, 25589148
- FDX1 (ferredoxin 1): ExTRI2; PMID 37445796
- LIPA (lipase A, lysosomal acid type): ExTRI2; PMID 37445796
- ADCY5 (adenylate cyclase 5): ExTRI2; PMID 33513366
- SLC47A1 (solute carrier family 47 member 1): ExTRI2; PMID 23558289
- HADH (hydroxyacyl-CoA dehydrogenase): ExTRI2; PMID 30680004
- DGAT1 (diacylglycerol O-acyltransferase 1): ExTRI2; PMID 30680004
- BCL2A1 (BCL2 related protein A1): ExTRI2; PMID 28587208
- CASP3 (caspase 3): ExTRI2; PMID 21406729
- KRAS (KRas proto-oncogene, GTPase): ExTRI2; PMID 28827765
- LIPC (lipase C, hepatic type): GEREDB, NTNU Curated; PMID 15721010, 22253973
- HCFC1 (host cell factor C1): ExTRI2, NTNU Curated; PMID 19292868
- CYP11A1 (cytochrome P450 family 11 subfamily A member 1): ExTRI2; PMID 37445796
- FLNA (filamin A): ExTRI2, NTNU Curated; PMID 19292868
- HRAS (HRas proto-oncogene, GTPase): ExTRI2; PMID 28827765
- ACOX1 (acyl-CoA oxidase 1): ExTRI2; PMID 30680004
- HK2 (hexokinase 2): ExTRI2, HTRI, TRRUST, NTNU Curated, DoRothEA_A; PMID 14747281, 15627654
- CPT1A (carnitine palmitoyltransferase 1A): ExTRI2; PMID 25748669, 34312906
- PTGIR (prostaglandin I2 receptor): ExTRI2; PMID 22969152, 30173157
- PIK3R1 (phosphoinositide-3-kinase regulatory subunit 1): NTNU Curated; PMID 17452746
- MLXIPL (MLX interacting protein like): GEREDB; PMID 12061893, 19252981, 21029304
- MBTPS1 (membrane bound transcription factor peptidase, site 1): ExTRI2; PMID 10944850, 20416812
- CASP8 (caspase 8): ExTRI2; PMID 21406729
- FOXA2 (forkhead box A2): ExTRI2; PMID 32375051
- KCNJ5 (potassium inwardly rectifying channel subfamily J member 5): ExTRI2; PMID 30978208
- MVK (mevalonate kinase): GEREDB; PMID 17550979
- TCF19 (transcription factor 19): ExTRI2; PMID 34085947
- TFAP2A (transcription factor AP-2 alpha): ExTRI2; PMID 27398599
- DDIT3 (DNA damage inducible transcript 3): ExTRI2; PMID 31202527
- APOA1 (apolipoprotein A1): ExTRI2; PMID 25353341
- SOCS2 (suppressor of cytokine signaling 2): ExTRI2; PMID 25961345
- ADIG (adipogenin): ExTRI2; PMID 27766294
- HSD17B7 (hydroxysteroid 17-beta dehydrogenase 7): GEREDB; PMID 16901934
- CEBPD (CCAAT enhancer binding protein delta): ExTRI2; PMID 12048207
- FADD (Fas associated via death domain): ExTRI2; PMID 21406729
- HPGD (15-hydroxyprostaglandin dehydrogenase): NTNU Curated; PMID 15896329
- GPX3 (glutathione peroxidase 3): TFactS; PMID 17452746
- PLA2G1B (phospholipase A2 group IB): ExTRI2; PMID 20032468
- CPE (carboxypeptidase E): NTNU Curated; PMID 24843127
- ELOVL7 (ELOVL fatty acid elongase 7): ExTRI2, GEREDB; PMID 19826053
- CYP7B1 (cytochrome P450 family 7 subfamily B member 1): ExTRI2, GEREDB; PMID 15003524
- ESRRB (estrogen related receptor beta): ExTRI2; PMID 15123650
- AIM2 (absent in melanoma 2): ExTRI2; PMID 36529965
- MIR185 (microRNA 185): ExTRI2, NTNU Curated; PMID 24296663
- STXBP3 (syntaxin binding protein 3): ExTRI2; PMID 23700440
- IGFBP2 (insulin like growth factor binding protein 2): ExTRI2; PMID 32532003
- CDKN3 (cyclin dependent kinase inhibitor 3): ExTRI2; PMID 24704425
